CXCL11
Organism: Homo sapiens
Protein name: C-X-C motif chemokine 11

Receptors in cell-cell communication lists:
CXCR3 (C-X-C chemokine receptor type 3): listed by Baccin 2019 (via LIANA), CellCall (via LIANA), CellChatDB (via LIANA), CellChatDB v2, CellPhoneDB (via LIANA), CellPhoneDB v5, CellTalkDB, Cellinker (via LIANA), ConnectomeDB2025, Guide to Pharmacology (via LIANA), ICELLNET (via LIANA), ICELLNET v2, Kirouac 2010 (via LIANA), LIANA consensus, LRdb, NicheNet v1, NicheNet v2, OmniPath ligrecextra, Pavlicev 2017, Qiao 2014, Ramilowski 2015, connectomeDB2020, iTALK; CXCL signalling; secreted signaling; KEGG: hsa04060; Signaling by Chemokines; ligand-receptor; Chemokine: CXC; secreted ligand; literature supported; stimulation; cytokine; PMID 24218476, 12884299, 10699158, 15761110, 15273303, 9625760, 10556837, 12750173, 16189514, 12782716, 38177682, 11259614
ACKR3 (Atypical chemokine receptor 3): listed by Baccin 2019 (via LIANA), CellChatDB (via LIANA), CellChatDB v2, CellPhoneDB (via LIANA), CellPhoneDB v5, CellTalkDB, ConnectomeDB2025, Guide to Pharmacology (via LIANA), ICELLNET (via LIANA), ICELLNET v2, LIANA consensus, LRdb, NicheNet v1, NicheNet v2, OmniPath ligrecextra, Pavlicev 2017, Ramilowski 2015, connectomeDB2020, iTALK; CXCL signalling; secreted signaling; KEGG: hsa04060; Signaling by Chemokines; ligand-receptor; Chemokine: CXC; secreted ligand; literature supported; stimulation; cytokine; PMID 22633458, 20161793, 24218476, 27875312, 29180449, 29386406, 16940167
CCR3 (C-C chemokine receptor type 3): listed by Baccin 2019 (via LIANA), CellCall (via LIANA), CellTalkDB, Cellinker (via LIANA), ConnectomeDB2025, Guide to Pharmacology (via LIANA), ICELLNET (via LIANA), ICELLNET v2, LIANA consensus, LRdb, NicheNet v1, NicheNet v2, OmniPath ligrecextra, Qiao 2014, Ramilowski 2015, connectomeDB2020, iTALK; Chemokine: CXC; secreted ligand; literature supported; inhibition; cytokine; PMID 22633458, 15178708, 11110785
ACKR1 (Atypical chemokine receptor 1): listed by CellChatDB (via LIANA), CellChatDB v2, CellTalkDB, Cellinker (via LIANA), ConnectomeDB2025, LIANA consensus, LRdb, NicheNet v2, Pavlicev 2017; CXCL signalling; secreted signaling; PMID 26740381, 10699158, 15358176
DPP4 (Dipeptidyl peptidase 4): listed by CellPhoneDB (via LIANA), CellPhoneDB v5, CellTalkDB, Cellinker (via LIANA), LIANA consensus, NicheNet v2, Qiao 2014; Signaling by Chemokines; ligand-receptor; PMID 24218476
CCR5 (C-C chemokine receptor type 5): listed by ConnectomeDB2025, ICELLNET (via LIANA), ICELLNET v2, LIANA consensus, NicheNet v1, NicheNet v2; Chemokine: CXC; predicted; PMID 22633458, 15178708
ADRA2A (Alpha-2A adrenergic receptor): listed by CellTalkDB, LIANA consensus, LRdb, NicheNet v1, OmniPath ligrecextra; predicted; PMID 32196115
GRM7 (Metabotropic glutamate receptor 7): listed by CellTalkDB, LIANA consensus, LRdb, NicheNet v1, OmniPath ligrecextra; predicted; PMID 32196115
MTNR1A (Melatonin receptor type 1A): listed by CellTalkDB, LIANA consensus, LRdb, NicheNet v1, OmniPath ligrecextra; predicted; PMID 32196115
ADORA1 (Adenosine receptor A1): listed by NicheNet v1; predicted
ADORA3 (Adenosine receptor A3): listed by NicheNet v1; predicted
ADRA2B (Alpha-2B adrenergic receptor): listed by NicheNet v1; predicted
ADRA2C (Alpha-2C adrenergic receptor): listed by NicheNet v1; predicted
AGTR2 (Type-2 angiotensin II receptor): listed by NicheNet v1; predicted
APLNR (Apelin receptor): listed by NicheNet v1; predicted
BDKRB1 (B1 bradykinin receptor): listed by NicheNet v1; predicted
BDKRB2 (B2 bradykinin receptor): listed by NicheNet v1; predicted
C3AR1 (C3a anaphylatoxin chemotactic receptor): listed by NicheNet v1; predicted
C5AR1 (C5a anaphylatoxin chemotactic receptor 1): listed by NicheNet v1; predicted
CASR (Extracellular calcium-sensing receptor): listed by NicheNet v1; predicted
CCR1 (C-C chemokine receptor type 1): listed by NicheNet v1; predicted
CCR10 (C-C chemokine receptor type 10): listed by NicheNet v1; predicted
CCR2 (C-C chemokine receptor type 2): listed by NicheNet v1; predicted
CCR4 (C-C chemokine receptor type 4): listed by NicheNet v1; predicted
CCR6 (C-C chemokine receptor type 6): listed by NicheNet v1; predicted
CCR7 (C-C chemokine receptor type 7): listed by NicheNet v1; predicted
CCR8 (C-C chemokine receptor type 8): listed by NicheNet v1; predicted
CCR9 (C-C chemokine receptor type 9): listed by NicheNet v1; predicted
CHRM2 (Muscarinic acetylcholine receptor M2): listed by NicheNet v1; predicted
CHRM4 (Muscarinic acetylcholine receptor M4): listed by NicheNet v1; predicted
CNR1 (Cannabinoid receptor 1): listed by NicheNet v1; predicted
CNR2 (Cannabinoid receptor 2): listed by NicheNet v1; predicted
CXCR1 (C-X-C chemokine receptor type 1): listed by NicheNet v1; predicted
CXCR2 (C-X-C chemokine receptor type 2): listed by NicheNet v1; predicted
CXCR4 (C-X-C chemokine receptor type 4): listed by NicheNet v1; predicted
CXCR5 (C-X-C chemokine receptor type 5): listed by NicheNet v1; predicted
CXCR6 (C-X-C chemokine receptor type 6): listed by NicheNet v1; predicted
DRD2 (Dopamine receptor D2): listed by NicheNet v1; predicted
DRD3 (Dopamine receptor D3): listed by NicheNet v1; predicted
DRD4 (Dopamine receptor D4): listed by NicheNet v1; predicted
FPR1 (N-formyl peptide receptor 1): listed by NicheNet v1; predicted
FPR2 (N-formyl peptide receptor 2): listed by NicheNet v1; predicted
GABBR1 (Gamma-aminobutyric acid type B receptor subunit 1): listed by NicheNet v1; predicted
GABBR2 (Gamma-aminobutyric acid type B receptor subunit 2): listed by NicheNet v1; predicted
GALR1 (Galanin receptor type 1): listed by NicheNet v1; predicted
GALR2 (Galanin receptor type 2): listed by NicheNet v1; predicted
GALR3 (Galanin receptor type 3): listed by NicheNet v1; predicted
GPER1 (G protein-coupled estrogen receptor 1): listed by NicheNet v1; predicted
GPR17 (Uracil nucleotide/cysteinyl leukotriene receptor): listed by NicheNet v1; predicted
GPR18 (N-arachidonyl glycine receptor): listed by NicheNet v1; predicted
GPR55 (G protein-coupled receptor 55): listed by NicheNet v1; predicted
GRM2 (Metabotropic glutamate receptor 2): listed by NicheNet v1; predicted
GRM3 (Metabotropic glutamate receptor 3): listed by NicheNet v1; predicted
GRM4 (Metabotropic glutamate receptor 4): listed by NicheNet v1; predicted
GRM6 (Metabotropic glutamate receptor 6): listed by NicheNet v1; predicted
GRM8 (Metabotropic glutamate receptor 8): listed by NicheNet v1; predicted
HCAR1 (Hydroxycarboxylic acid receptor 1): listed by NicheNet v1; predicted
HCAR2 (Hydroxycarboxylic acid receptor 2): listed by NicheNet v1; predicted
HCAR3 (Hydroxycarboxylic acid receptor 3): listed by NicheNet v1; predicted
HRH3 (Histamine H3 receptor): listed by NicheNet v1; predicted
HRH4 (Histamine H4 receptor): listed by NicheNet v1; predicted
HTR1A (5-hydroxytryptamine receptor 1A): listed by NicheNet v1; predicted
HTR1B (5-hydroxytryptamine receptor 1B): listed by NicheNet v1; predicted
HTR1D (5-hydroxytryptamine receptor 1D): listed by NicheNet v1; predicted
HTR1F (5-hydroxytryptamine receptor 1F): listed by NicheNet v1; predicted
HTR5A (5-hydroxytryptamine receptor 5A): listed by NicheNet v1; predicted
LPAR1 (Lysophosphatidic acid receptor 1): listed by NicheNet v1; predicted
LPAR2 (Lysophosphatidic acid receptor 2): listed by NicheNet v1; predicted
LPAR3 (Lysophosphatidic acid receptor 3): listed by NicheNet v1; predicted
LPAR5 (Lysophosphatidic acid receptor 5): listed by NicheNet v1; predicted
MCHR1 (Melanin-concentrating hormone receptor 1): listed by NicheNet v1; predicted
MTNR1B (Melatonin receptor type 1B): listed by NicheNet v1; predicted
NMUR1 (Neuromedin-U receptor 1): listed by NicheNet v1; predicted
NMUR2 (Neuromedin-U receptor 2): listed by NicheNet v1; predicted
NPBWR1 (Neuropeptides B/W receptor type 1): listed by NicheNet v1; predicted
NPY1R (Neuropeptide Y receptor type 1): listed by NicheNet v1; predicted
NPY2R (Neuropeptide Y receptor type 2): listed by NicheNet v1; predicted
NPY4R (Neuropeptide Y receptor type 4): listed by NicheNet v1; predicted
NPY5R (Neuropeptide Y receptor type 5): listed by NicheNet v1; predicted
OPRD1 (Delta-type opioid receptor): listed by NicheNet v1; predicted
OPRK1 (Kappa-type opioid receptor): listed by NicheNet v1; predicted
OPRL1 (Nociceptin receptor): listed by NicheNet v1; predicted
OPRM1 (Mu-type opioid receptor): listed by NicheNet v1; predicted
OXGR1 (2-oxoglutarate receptor 1): listed by NicheNet v1; predicted
P2RY12 (P2Y purinoceptor 12): listed by NicheNet v1; predicted
P2RY13 (P2Y purinoceptor 13): listed by NicheNet v1; predicted
P2RY14 (P2Y purinoceptor 14): listed by NicheNet v1; predicted
P2RY4 (P2Y purinoceptor 4): listed by NicheNet v1; predicted
PTGDR2 (Prostaglandin D2 receptor 2): listed by NicheNet v1; predicted
PTGER3 (Prostaglandin E2 receptor EP3 subtype): listed by NicheNet v1; predicted
RXFP3 (Relaxin-3 receptor 1): listed by NicheNet v1; predicted
RXFP4 (Relaxin-3 receptor 2): listed by NicheNet v1; predicted
S1PR1 (Sphingosine 1-phosphate receptor 1): listed by NicheNet v1; predicted
S1PR2 (Sphingosine 1-phosphate receptor 2): listed by NicheNet v1; predicted
S1PR3 (Sphingosine 1-phosphate receptor 3): listed by NicheNet v1; predicted
S1PR4 (Sphingosine 1-phosphate receptor 4): listed by NicheNet v1; predicted
S1PR5 (Sphingosine 1-phosphate receptor 5): listed by NicheNet v1; predicted
SSTR1 (Somatostatin receptor type 1): listed by NicheNet v1; predicted
SSTR2 (Somatostatin receptor type 2): listed by NicheNet v1; predicted
SSTR3 (Somatostatin receptor type 3): listed by NicheNet v1; predicted
SSTR4 (Somatostatin receptor type 4): listed by NicheNet v1; predicted
SSTR5 (Somatostatin receptor type 5): listed by NicheNet v1; predicted
SUCNR1 (Succinate receptor 1): listed by NicheNet v1; predicted
TAS2R1 (Taste receptor type 2 member 1): listed by NicheNet v1; predicted
TAS2R10 (Taste receptor type 2 member 10): listed by NicheNet v1; predicted
TAS2R13 (Taste receptor type 2 member 13): listed by NicheNet v1; predicted
TAS2R14 (Taste receptor type 2 member 14): listed by NicheNet v1; predicted
TAS2R16 (Taste receptor type 2 member 16): listed by NicheNet v1; predicted
TAS2R3 (Taste receptor type 2 member 3): listed by NicheNet v1; predicted
TAS2R31 (Taste receptor type 2 member 31): listed by NicheNet v1; predicted
TAS2R38 (Taste receptor type 2 member 38): listed by NicheNet v1; predicted
TAS2R39 (Taste receptor type 2 member 39): listed by NicheNet v1; predicted
TAS2R4 (Taste receptor type 2 member 4): listed by NicheNet v1; predicted
TAS2R40 (Taste receptor type 2 member 40): listed by NicheNet v1; predicted
TAS2R41 (Taste receptor type 2 member 41): listed by NicheNet v1; predicted
TAS2R46 (Taste receptor type 2 member 46): listed by NicheNet v1; predicted
TAS2R60 (Taste receptor type 2 member 60): listed by NicheNet v1; predicted
TAS2R7 (Taste receptor type 2 member 7): listed by NicheNet v1; predicted